MNXR162476: Acyl Coenzyme A Oxidase

Reaction: (5Z,8Z,11Z,14Z)-eicosatetraenoyl-CoA + O2 = H2O2 + 2-Trans-Cis,Cis,Cis,Cis-4,8,11,14-Eicosapentaenoyl Coenzyme A
Mass and charge balanced.
Compounds:
- (5Z,8Z,11Z,14Z)-eicosatetraenoyl-CoA (MNXM1104493; chebi:57368), C41H62N7O17P3S, charge -4, SMILES CCCCC/C=C\C/C=C\C/C=C\C/C=C\CCCC(=O)SCCNC(=O)CCNC(=O)[C@H](O)C(C)(C)COP(=O)([O-])OP(=O)([O-])OC[C@H]1O[C@@H](N2C=NC3=C2N=CN=C3N)[C@H](O)[C@@H]1OP(=O)([O-])[O-]
- O2 (MNXM735438; chebi:15379), O2, charge 0, SMILES O=O
- H2O2 (MNXM732620; chebi:16240), H2O2, charge 0, SMILES [H]OO[H]
- 2-Trans-Cis,Cis,Cis,Cis-4,8,11,14-Eicosapentaenoyl Coenzyme A (MNXM744492; biggM:CE4795), C41H60N7O17P3S, charge -4, SMILES CCCCC/C=C\C/C=C\C/C=C\CC/C=C\C=C\C(=O)SCCNC(=O)CCNC(=O)C(O)C(C)(C)COP(=O)([O-])OP(=O)([O-])OCC1O[C@H](N2C=NC3=C2N=CN=C3N)C(O)C1OP(=O)([O-])[O-]

The same reaction in each source database:
- BiGG RE2985M (Acyl Coenzyme A Oxidase): Hydrogen peroxide + 2-Trans-Cis,Cis,Cis,Cis-4,8,11,14-Eicosapentaenoyl Coenzyme A = O2 O2 + C20:4-CoA
- BiGG RE2985X (Acyl Coenzyme A Oxidase): Hydrogen peroxide + 2-Trans-Cis,Cis,Cis,Cis-4,8,11,14-Eicosapentaenoyl Coenzyme A = O2 O2 + C20:4-CoA
